Utilization of proteins

Organism: Bacillus subtilis 168
Source: SubtiWiki functional category

Parent categories: Metabolism > Amino acid/ nitrogen metabolism > Utilization of nitrogen sources other than amino acids

Genes and their functions:
- aprE (BSU_10300): protein degradation
   product: extracellular alkaline serine protease (subtilisin E)
   reaction: Hydrolysis of proteins with broad specificity for peptide bonds, and a preference for a large uncharged residue in P1. Hydrolyzes peptide amides(according to UniProt)
   localization: secreted (according to Swiss-Prot),  extracellular (signal peptide) [PMID 18957862]
- aprX (BSU_17260): protein degradation
   product: intracellular alkaline serine protease
- bpr (BSU_15300): protein degradation
   product: bacillopeptidase F
   localization: secreted (according to Swiss-Prot), extracellular (signal peptide) [PMID 18957862]
- epr (BSU_38400): protein degradation
   product: minor extracellular serine protease
   localization: extracellular (signal peptide) [PMID 18957862]
- ispA (BSU_13190): protein degradation
   product: intracellular serine protease
   localization: cytoplasm (according to Swiss-Prot)
- mpr (BSU_02240): protein degradation
   product: extracellular metalloprotease
   localization: extracellular (signal peptide) [PMID 18957862]
- nprB (BSU_11100): protection of B. subtilis biofilms against competitors
   product: extracellular neutral protease B
   localization: secreted (according to Swiss-Prot)
- nprE (BSU_14700): degradation of proteins
   product: extracellular neutral protease B
   reaction: Similar, but not identical, to that of thermolysin (according to UniProt)
   localization: extracellular (signal peptide) [PMID 18957862]
- vpr (BSU_38090): protein degradation
   product: minor extracellular serine protease
   localization: extracellular (signal peptide) [PMID 18957862]; forms enzymatically active fibrils outside the cell [PMID 37980359]
